Pathway: chorismate biosynthesis
Organism: Chlorobium phaeobacteroides (strain DSM 266 / SMG 266 / 2430)

Class: Metabolic intermediate biosynthesis

Sub-pathway: chorismate from D-erythrose 4-phosphate and phosphoenolpyruvate
Step 4 of 7: Shikimate dehydrogenase (NADP(+)), gene aroE (Cpha266_0708), UniProt A1BED6, EC 1.1.1.25
  shikimate + NADP(+) = 3-dehydroshikimate + NADPH + H(+) [RHEA:17737]
  Evidence for the pathway: by sequence model
Step 5 of 7: Shikimate kinase, gene aroK (Cpha266_0837), UniProt A1BER1, EC 2.7.1.71
  shikimate + ATP = 3-phosphoshikimate + ADP + H(+) [RHEA:13121]
  Cofactors: Mg(2+)
  Location: Cytoplasm
  Evidence for the pathway: by sequence model
Step 6 of 7: 3-phosphoshikimate 1-carboxyvinyltransferase, gene aroA (Cpha266_2277), UniProt A1BIP2, EC 2.5.1.19
  3-phosphoshikimate + phosphoenolpyruvate => 5-O-(1-carboxyvinyl)-3-phosphoshikimate + phosphate [RHEA:21256]
  Location: Cytoplasm
  Evidence for the pathway: by sequence model
Step 7 of 7: Chorismate synthase, gene aroC (Cpha266_1805), UniProt A1BHE5, EC 4.2.3.5
  5-O-(1-carboxyvinyl)-3-phosphoshikimate = chorismate + phosphate [RHEA:21020]
  Cofactors: FMNH2
  Evidence for the pathway: by sequence model
